Pathway figure: C1GALT1-mediated regulation of Hh signaling and EWSR1::FLI1 expression
Paper: The O-glycosyltransferase C1GALT1 promotes EWSR1::FLI1 expression and is a therapeutic target for Ewing sarcoma. Shahid Banday, et al. Nat Commun. 2025;16(NA). PMC11788431, F8
Possible Homo sapiens genes, matched automatically to the figure's text: SMO, SUFU, GLI2, GLI1, EWSR1

Caption: In ES cells, C1GALT1 (a resident Golgi protein) O-glycosylates SMO (as indicated by the yellow square and circle), resulting in SMO stabilization and release of GLI1/2 from sequestration by SUFU. Translocation of GLI1/2 to the nucleus promotes EWSR1::FLI1 expression and drives ES cell survival and tumor formation. GLI1 is also a direct target of EWSR1::FLI1. Inhibition of C1GALT1 by ITZ results in destabilization of SMO and de-activation of the Hh signaling pathway, which in turn decreases EWSR1::FLI1 expression and reduces ES cell viability and tumor growth. Created in BioRender.com69
